GTF2F1: pathway-derived functional interactions
Reactome functional interaction network. Organism: Homo sapiens.

GTF2F1 acts on [catalysis, expression control, same complex, shared input] TAF12.
GTF2F1 acts on [catalysis, same complex, shared input] ACIN1, AQR, BCAS2, BUD13, BUD31, C9ORF78, CACTIN, CASC3, CCAR1, CCDC12, CDC40, CDC5L, CHERP, CRNKL1, CTNNBL1, CWC15, CWC22, CWC25, CWC27, DDX41, DDX42, DDX46, DHX16, DHX35, DHX38, DHX8, DNAJC8, EIF4A3, ELL, ELL2, ELL3, FAM32A, FAM50A, GPATCH1, GPKOW, GTF2A1, GTF2A2, GTF2B, GTF2E1, GTF2E2, HSPA8, ICE1, ICE2, INTS1, INTS10, INTS11, INTS12, INTS13, INTS14, INTS2, INTS3, INTS4, INTS5, INTS6, INTS7, INTS8, INTS9, ISY1, LENG1, MAGOH, MAGOHB, MFAP1, NABP1, NABP2, NKAP, NSRP1, PHF5A, PLRG1, PNN, PPIE, PPIG, PPIL1, PPIL2, PPIL3, PPIL4, PPP1R8, PPWD1, PRCC, PRKRIP1, PRPF18, PRPF19, PRPF38A, PUF60, RBM17, RBM22, RBM5, RBM8A, RBMX2, RNF113A, RNPS1, SAP18, SDE2, SF3A1, SF3A2, SF3A3, SF3B1, SF3B2, SF3B3, SF3B4, SF3B5, SF3B6, SLU7, SMNDC1, SNIP1, SNRPA1, SNRPB2, SNRPN, SNW1, STEEP1, SYF2, TAF1, TAF10, TAF11, TAF13, TAF15, TAF1L, TAF2, TAF3, TAF4, TAF4B, TAF5, TAF6, TAF7, TAF9, TAF9B, TBP, TCERG1, U2SURP, UBL5, UPF3B, WBP4, WDR70, XAB2, YJU2, ZC3H8, ZMAT2, ZNF830.
GTF2F1 acts on [catalysis, shared input] CWF19L2, GCFC2, TFIP11.
GTF2F1 acts on [expression control] ABL1, CTCFL, HSPA5, IRF8, MYC, PMF1, TUBGCP2.
GTF2F1 acts on and is acted on by [catalysis, same complex, shared input] CCNH, CDK7, DHX15, ERCC2, ERCC3, GTF2F2, GTF2H1, GTF2H2, GTF2H3, GTF2H4, GTF2H5, MNAT1, POLR2A, POLR2B, POLR2C, POLR2D, POLR2E, POLR2F, POLR2G, POLR2H, POLR2I, POLR2J, POLR2K, POLR2L, PQBP1, SNRPB, SNRPD1, SNRPD2, SNRPD3, SNRPE, SNRPF, SNRPG, WBP11.
GTF2F1 is acted on by [activation, same complex, shared input] SUPT4H1, SUPT5H.
GTF2F1 is acted on by [activation, same complex] PCF11.
GTF2F1 is acted on by [activation] SSU72.
GTF2F1 is acted on by [catalysis, same complex, shared input] CCNK, CCNT1, CCNT2, CDK9, CTDP1.
GTF2F1 is acted on by [catalysis] METTL14, METTL3, WTAP.
GTF2F1 is acted on by [expression control] AR.
GTF2F1 is functionally linked, without direction, to [activation, inhibition, same complex, shared input] ESRP1, ESRP2, HNRNPA1, HNRNPF, HNRNPH1, HNRNPM, PTBP1, RBFOX2, TIA1, TIAL1.
GTF2F1 is functionally linked, without direction, to [same complex, shared input] AFF4, ALYREF, CDC73, CDK12, CTR9, DDX23, DDX39B, DDX5, DHX9, EAF1, EAF2, EFTUD2, ELOA, ELOA2, ELOB, ELOC, ESR1, FUS, HNRNPA2B1, HNRNPA3, HNRNPC, HNRNPD, HNRNPH2, HNRNPK, HNRNPL, HNRNPR, HNRNPU, HTATSF1, IK, IWS1, LEO1, LSM2, LSM3, LSM4, LSM5, LSM6, LSM7, LSM8, LUC7L3, MLLT1, MLLT3, MTREX, NCBP1, NCBP2, NELFA, NELFB, NELFCD, NELFE, PAF1, PCBP1, PCBP2, PDCD7, PHAX, POU2F1, POU2F2, PPIH, PRP4K, PRPF3, PRPF31, PRPF4, PRPF40A, PRPF6, PRPF8, RBM10, RBM25, RBM39, RBM42, RBM7, RBMX, RNGTT, RNMT, RNPC3, RPAP2, RPRD1A, RPRD1B, RPRD2, RTF1, SART1, SF1, SKIC8, SMU1, SNAPC1, SNAPC2, SNAPC3, SNAPC4, SNAPC5, SNRNP200, SNRNP25, SNRNP27, SNRNP35, SNRNP40, SNRNP48, SNRNP70, SNRPA, SNRPC, SNU13, SP1, SRRM1, SRRM2, SRRT, SRSF1, SRSF10, SRSF11, SRSF12, SRSF2, SRSF3, SRSF4, SRSF5, SRSF6, SRSF7, SRSF8, SRSF9, SSRP1, SUGP1, SUPT16H, SUPT6H, TAF8, TCEA1, TRA2B, TXNL4A, U2AF1, U2AF1L4, U2AF2, USP39, YBX1, ZCRB1, ZMAT5, ZNF143, ZRSR2.
GTF2F1 is functionally linked, without direction, to [same complex] CD2BP2, CLP1, CPSF1, CPSF2, CPSF3, CPSF4, CPSF6, CPSF7, CSTF1, CSTF2, CSTF2T, CSTF3, ELAVL1, ELAVL2, FIP1L1, HNRNPA0, HNRNPUL1, NUDT21, PABPN1, PAPOLA, SYMPK, WDR33.